Curated chemical-gene interactions, Comparative Toxicogenomics Database
Organism: Homo sapiens

The compound results in increased secretion of protein:
- CXCL8, TNF (PMID 17118622)

The compound results in increased expression of mRNA:
- AKR1C2 (PMID 20491607)

Compound: phenylacetaldehyde (MeSH C013192)
